Assumed role of mitochondria, Ca2+, and ROS in neuronal excitotoxicity and epileptogenesis
The Role of Reactive Species in Epileptogenesis and Influence of Antiepileptic Drug Therapy on Oxidative Stress. Boštjan Martinc, et al. Curr Neuropharmacol. 2012 Dec;10(4):328-343. PMC3520043, F2

Assumed role of mitochondria, Ca2+, and ROS in neuronal excitotoxicity and epileptogenesis. After increase of mitochondrial Ca2+ inﬂux, mediated by various mechanisms, the generation of both ROS and RNS elicit downstream cell death signalling. The Ca2+ passage can lead to propagation and ampliﬁcation of mitochondrial Ca2+ overload. The mitochondrial respiratory chain is shown with complexes I, II, III, IV, and V. ROS and RNS can react with thiol groups (-SH) and subsequently cause opening of the MTP pore and Bax pore. One of the consequences is release of cyt-c across the outer membrane, which is the major initiation step in a cascade reaction of cell apoptosis. The cell death pathway may switch between apoptosis and necrosis, in relation to the intracellular ATP availability.Symbols legend:Ac-CoA: Acetyl coenzyme A; ANT: Adenine nucleotide translocase; Cyt-c: Cytochrome c; FADH2: Flavin adenine dinucleotide phosphate; GSH: Reduced glutathione; I–V: complexes I–V; MnSOD: Manganese superoxide dismutase; MPT: mitochondrial permeability transition; mtDNA: Mitochondrial deoxyribonucleinic acid; NAD: Nicotine adenine dinucleotide; NO: Nitric oxide; NOS: NO synthase; PARP: Poly-ADP-ribose polymerase; PBR: Peripheral benzodiazepine receptor; RNS: Reactive nitrogen species; ROS: Reactive oxygen species; VDAC: Voltage-dependent anion channel.

Possible Mus musculus genes, matched automatically to the figure's text: hs, Bax, Pbr
